# Transferred to 1.14.19.73
EC 1.14.21.12
Class: Oxidoreductases > Acting on paired donors, with incorporation or reduction of molecular oxygen > With NADH or NADPH as one donor, and the other dehydrogenated

Comment:
Transferred entry: (S)-nandinine synthase. Now EC 1.14.19.73, (S)-nandinine synthase

History:
EC 1.14.21.12 created 2016, deleted 2018
